MNXR175033: xenobiotic-transporting ATPase

Reaction: Avermectin B1a (MNXM1364116) [side 1] + H(+) (MNXM1) [side 2] + ADP (MNXM40333) [side 2] + phosphate (MNXM9) [side 2] = Avermectin B1a (MNXM1364116) [side 2] + ATP (MNXM3) [side 2] + H2O (WATER) [side 2]
Mass and charge balanced. Transport between compartments.
Compounds:
- Avermectin B1a (MNXM1364116; seedM:cpd08780), C48H72O14, charge 0, SMILES CC[C@H](C)[C@H]1O[C@]2(C=C[C@@H]1C)C[C@@H]1C[C@@H](C/C=C(\C)[C@@H](O[C@H]3C[C@H](OC)[C@@H](O[C@H]4C[C@H](OC)[C@@H](O)[C@H](C)O4)[C@H](C)O3)[C@@H](C)/C=C/C=C3\CO[C@@H]4[C@H](O)C(C)=C[C@@H](C(=O)O1)[C@]34O)O2
- H(+) (MNXM1; mnx:PROTON), H, charge 1, SMILES [H+]
- ADP (MNXM40333; chebi:456216), C10H12N5O10P2, charge -3, SMILES NC1=NC=NC2=C1N=CN2[C@@H]1O[C@H](COP(=O)([O-])OP(=O)([O-])[O-])[C@@H](O)[C@H]1O
- phosphate (MNXM9; chebi:43474), HO4P, charge -2, SMILES [H]OP(=O)([O-])[O-]
- ATP (MNXM3; chebi:30616), C10H12N5O13P3, charge -4, SMILES NC1=NC=NC2=C1N=CN2[C@@H]1O[C@H](COP(=O)([O-])OP(=O)([O-])OP(=O)([O-])[O-])[C@@H](O)[C@H]1O
- H2O (WATER; mnx:WATER), H2O, charge 0, SMILES [H]O[H]
EC numbers: 3.6.3.44 (Transferred entry: 7.6.2.2)

The same reaction in each source database:
- ModelSEED rxn18730 (xenobiotic-transporting ATPase; 3.6.3.44-RXN.ce.metaexp.CPD-12963_CPD-12963; ATP phosphohydrolase (steroid-exporting); ATP phosphohydrolase (xenobiotic-exporting); MDR protein; P-glycoprotein; PDR protein; multidrug-resistance protein; pleiotropic-drug-resistance protein; steroid-transporting ATPase): H2O [inside] + ATP [inside] + Avermectin B1a [inside] = ADP [inside] + Phosphate [inside] + H+ [inside] + Avermectin B1a [outside]
